Pathway figure: Energy metabolism and signalling pathways involved in IMPDH2
Paper: IMPDH2's Central Role in Cellular Growth and Diseases: A Potential Therapeutic Target. Zheng Li, et al. Cell Prolif. 2025 Jun;58(6). PMC12179559, F3
Automatic matches of the figure's words to Homo sapiens gene names (unchecked): IMPDH2, TRAF6, FANCI, FOXO1, MTOR, GSK3B, APC, CTNNB1, MMP9, MMP2, CCND1

Caption: Energy metabolism and signalling pathways involved in IMPDH2. (A) IMPDH2 is an essential enzyme involved in the de novo synthesis of guanine nucleotides. (B) Accelerate cell cycle transition through activation of the PI3K/AKT/mTOR and PI3K/AKT/FOXO 1 pathways. (C) Involved in NF‐κB signalling pathway, affects inflammatory response. (D) Binds FANCI and participates in the MEK/ERK/MMP pathway thereby affecting proliferation. (E) The Wnt/β‐catenin/IMPDH2 mediated purine metabolism regulating apoptosis
